# NrtR regulon

Organism: Proteus mirabilis HI4320
Source: RegPrecise 3
Regulator type: Transcription factor
Regulation mode: repressor
Size: 3 genes in 2 operons
Method: comparative genomics reconstruction; positions are relative to the first gene's start codon

Regulated operons:
Operon nrtR
  Sites: TTAGTGTCCTTATGACATTAA at -140 (score 5.1); ATATTGTCTTATGGACACTAT at -115 (score 6.6); TTAGTGTCTTTATGACAAAAT at -80 (score 5.6)
  nrtR (PMI2395): NUDIX-family transcriptional regulator NrtR
Operon nrtX-nrtY
  Sites: ATTTTGTCATAAAGACACTAA at -93 (score 5.6); ATAGTGTCCATAAGACAATAT at -58 (score 6.6); TTAATGTCATAAGGACACTAA at -33 (score 5.1)
  nrtX (PMI2396): NrtR-regulated hypothetical OrfX, Band 7 protein domain
  nrtY (PMI2397): NrtR-regulated hypothetical OrfY, PpnK-type ATP-NAD kinase domain

Biological process: NAD biosynthesis
Effector: Adenosine diphosphate ribose
Regulator family: NrtR
Regulator locus tag: PMI2395
Regulog: NrtR - Enterobacteriales
